EC 1.1.1.215: gluconate 2-dehydrogenase (BRENDA) (part 1 of 2)
Synonyms: 2-HDH, 2-keto-D-gluconate reductase, 2-keto-D-gluconate-yielding D-gluconate dehydrogenase, 2-keto-L-gulonate reductase, 2-ketoaldonate reductase, 2-ketogluconate dehydrogenase, 2-ketogluconate reductase, 2KGA reductase, 2KGR, 2KR, FAD-GADH, GA2DH, GAD, GADH, gluconate dehydrogenase, gluconate-2-dehydrogenase, gluconate-2-DH, GluD, Gox0417, GOX1230, HDH, L-2-hydroxyacid dehydrogenase, NADP-gluconate 2-dehydrogenase, NADPH requiring 2-keto-L-gulonate reductase, reductase, 2-ketogluconate
KEGG pathways: Biosynthesis of secondary metabolites; Glycine, serine and threonine metabolism; Glycolysis / Gluconeogenesis; Glyoxylate and dicarboxylate metabolism; Microbial metabolism in diverse environments; Pentose phosphate pathway; Pyruvate metabolism
BRENDA pathways: glycolate and glyoxylate degradation; ketogluconate metabolism; serine metabolism
MetaCyc pathways: L-ascorbate degradation IV; L-idonate degradation; L-serine biosynthesis II; formaldehyde assimilation I (serine pathway); ketogluconate metabolism

Protein:
- Penicillium chrysogenum, Penicillium chrysogenum Westling, Acetobacter pasteurianus, Acetobacter ascendens, Gluconacetobacter liquefaciens, Gluconobacter oxydans, no activity in a number of oxidative or aerobic bacteria, Brevibacterium ketosoreductum, Campylobacter jejuni, Campylobacter jejuni 81-176, Gluconobacter japonicus, Gluconobacter japonicus NBRC3271, Ketogulonicigenium vulgare, Ketogulonicigenium vulgare Y25, Cucumis sativus, Gluconobacter oxydans NL71 [Pitt 1985, Chiyonobu 1976, Adachi 1978, Ameyama 1982, Shinagawa 1978, Yum 1998a, Pajaniappan 2008, Kataoka 2015, Han 2014, Hyskova 2017, Zhou 2020]
- constitutive expressed enzyme; Escherichia coli [Yum 1998b]
- maximal formation at the end of exponential growth phase; acetic acid bacteria [Shinagawa 1978]
- A0A1D8RK43; Aspergillus niger, Aspergillus niger ATCC 1015, Aspergillus niger CBS 113.46 [Kuivanen 2016, Kuivanen 2017]
- A0A2H4PJM1, A0A2H4PJM2, A0A2H4PJM7 (A0A2H4PJM1 i.e gamma subunit, A0A2H4PJM2 i.e. FAD containing subunit, A0A2H4PJM7 i.e. cytochrome c subunit); Pseudomonas plecoglossicida, Pseudomonas plecoglossicida JUIM01 [Wang 2019]
- gad (C0LE03) (CHA0); Pseudomonas fluorescens, Pseudomonas fluorescens CHA0 [De Werra 2009]
- gndL (A4PIB0) (the large subunit is encoded by gene gndL, the small subunit by gene gndS, and the cytochrome C subunit by gene gndC; gene gndL encoding the large subunit of the enzyme); Gluconobacter frateurii, Gluconobacter frateurii IFO 3271 [Toyama 2007]
- GOX0417 (Q5FTU6); Gluconobacter oxydans, Gluconobacter oxydans 621H [Rauch 2010]
- GOX0417 (Q5FTU6) (gene GOX0417); Gluconobacter oxydans, Gluconobacter oxydans 621H [Saichana 2007]
- GOX1230 (Q5FRK5); Gluconobacter oxydans, Gluconobacter oxydans 621H [Li 2016]

Natural substrates and products:
- for large-scale production of 2-dehydro-D-gluconate, the cells require for formation of 2-dehydro-D-gluconate from D-gluconate oxygen as the final acceptor of electrons formed during the oxidation ofD -gluconate; Gluconobacter oxydans, Gluconobacter oxydans 621H [Li 2016]
- 2,5-diketo-D-gluconate + NADPH -> 5-keto-D-gluconate + NADP+; Escherichia coli [Yum 1998b]
- 2,5-diketo-D-gluconate + NADPH => 5-keto-D-gluconate + NADP+; Brevibacterium ketosoreductum, Brevibacterium ketosoreductum ATCC 21914 [Yum 1998a]
- 2-dehydro-D-gluconate + NADPH -> D-gluconate + NADP+; Brevibacterium ketosoreductum, Brevibacterium ketosoreductum ATCC 21914, Escherichia coli [Yum 1998a, Yum 1998b]
- 2-dehydro-D-gluconate + NADPH -> D-gluconate + NADP+ (2-keto-D-gluconate, part of non-phosphorylative pathway of carbohydrates predominantly in acetic acid bacteria); acetic acid bacteria [Shinagawa 1978]
- 2-dehydro-D-gluconate + NADPH <=> D-gluconate + NADP+; Acetobacter pasteurianus [Chiyonobu 1976, Ameyama 1982]
- 2-dehydro-D-gluconate + NADPH <=> D-gluconate + NADP+ (reverse reaction at the same rate by Gluconobacter enzyme); Gluconobacter oxydans, Gluconacetobacter liquefaciens [Ameyama 1982]
- 2-keto-L-gluconic acid + NADPH + H+ -> L-idonate + NADP+; Ketogulonicigenium vulgare, Ketogulonicigenium vulgare Y25 [Han 2014]
- 2-oxo-D-gluconate + NADPH + H+ -> D-gluconate + NADP+; Gluconobacter oxydans, Gluconobacter oxydans 621H [Rauch 2010]
- 2-oxo-L-gulonate + NADPH + H+ -> L-idonate + NADP+; Gluconobacter oxydans, Gluconobacter oxydans 621H [Rauch 2010]
- D-gluconate + NADP+ -> 2-dehydro-D-gluconate + NADPH; Gluconobacter frateurii, Gluconobacter frateurii IFO 3271, Gluconobacter oxydans, Gluconobacter oxydans 621H [Toyama 2007, Saichana 2007]
- D-gluconate + NADP+ -> 2-dehydro-D-gluconate + NADPH + H+; Gluconobacter japonicus, Gluconobacter japonicus NBRC3271, Gluconobacter oxydans, Gluconobacter oxydans 621H [Kataoka 2015, Li 2016]

Substrates and products:
- D-xylonate, D-glucose, D-fructose, L-sorbose, 5-keto-D-fructose, D-sorbitol, glycerol; Acetobacter ascendens [Adachi 1978]
- no activity on other sugars and sugar acids; Pseudomonas plecoglossicida, Pseudomonas plecoglossicida JUIM01 [Wang 2019]
- no substrates are: 6-phospho-D-gluconate, D-mannonate, D-arabonate; Gluconobacter oxydans, Acetobacter pasteurianus, Gluconacetobacter liquefaciens, Acetobacter ascendens [Ameyama 1982]
- 2-dehydro-D-gluconate + NADPH -> D-gluconate + NADP+; Penicillium chrysogenum, Penicillium chrysogenum Westling, acetic acid bacteria [Pitt 1985, Shinagawa 1978]
- 2-dehydro-D-gluconate + NADPH -> D-gluconate + NADP+ (11.8% of activity with 2,5-diketo-D-gluconate); Brevibacterium ketosoreductum, Brevibacterium ketosoreductum ATCC 21914 [Yum 1998a]
- 2-dehydro-D-gluconate + NADPH <=> D-gluconate + NADP+ (equal reaction rate of reduction of 2-ketogluconate and oxidation of gluconate with Gluconobacter enzyme); Acetobacter ascendens [Adachi 1978]
- 2-dehydro-D-gluconate + NADPH <=> D-gluconate + NADP+ (i.e. 2-keto-D-gluconate, best substrate for Acetobacter ascendens and Gluconobacter); Acetobacter ascendens, Gluconobacter oxydans, Gluconacetobacter liquefaciens [Adachi 1978, Ameyama 1982]
- 2-dehydro-D-gluconate + NADPH <=> D-gluconate + NADP+ (strongly preferred reaction of Acetobacter enzyme); Acetobacter pasteurianus, Acetobacter ascendens [Ameyama 1982]
- 2-keto-L-gluconic acid + NADH + H+ -> L-idonate + NAD+; Ketogulonicigenium vulgare, Ketogulonicigenium vulgare Y25 [Han 2014]
- 2-keto-L-gulonate + NADPH -> L-idonate + NADP+; Escherichia coli [Yum 1998b]
- 2-keto-L-gulonate + NADPH -> L-idonate + NADP+ (10.8% of activity with 2,5-diketo-D-gluconate); Brevibacterium ketosoreductum, Brevibacterium ketosoreductum ATCC 21914 [Yum 1998a]
- 2-keto-L-gulonate + NADPH <=> L-idonate + NADP+; Acetobacter pasteurianus, Acetobacter ascendens [Chiyonobu 1976, Adachi 1978]
- 2-keto-L-gulonate + NADPH <=> L-idonate + NADP+ (betst substrate); Acetobacter pasteurianus [Ameyama 1982]
- 2-keto-L-gulonate + NADPH <=> L-idonate + NADP+ (third best substrate); Gluconobacter oxydans, Gluconacetobacter liquefaciens, Acetobacter ascendens [Ameyama 1982]
- 2-oxo-D-gluconate + NADH + H+ -> D-gluconate + NAD+ (enzyme shows dual cofactor specificity, being able to use both NADPH and NADH); Gluconobacter oxydans, Gluconobacter oxydans 621H [Rauch 2010]
- 2-oxo-D-gluconate + NADPH + H+ -> D-gluconate + NADP+ (enzyme shows dual cofactor specificity, being able to use both NADPH and NADH); Gluconobacter oxydans, Gluconobacter oxydans 621H [Rauch 2010]
- 2-oxo-L-gulonate + NADH + H+ <=> L-idonate + NAD+; Aspergillus niger [Kuivanen 2016]
- 2-oxo-L-gulonate + NADPH + H+ <=> L-idonate + NADP+; Aspergillus niger, Aspergillus niger ATCC 1015, Aspergillus niger CBS 113.46 [Kuivanen 2017]
- 5-keto-D-gluconate + NADPH -> D-gluconate + NADP+; Gluconobacter oxydans, Gluconacetobacter liquefaciens [Ameyama 1982]
- 5-keto-D-gluconate + NADPH -> D-gluconate + NADP+ (poor substrate); Acetobacter pasteurianus, Acetobacter ascendens [Chiyonobu 1976, Adachi 1978, Ameyama 1982]
- acetaldehyde + NADPH + H+ -> ethanol + NADP+ (poor substrate); Acetobacter pasteurianus [Chiyonobu 1976]
- D-galactonate + NADP+ <=> 2-dehydro-D-galactonate + NADPH; Acetobacter pasteurianus, Acetobacter ascendens [Chiyonobu 1976, Adachi 1978, Ameyama 1982]
- D-galactonate + NADP+ <=> 2-dehydro-D-galactonate + NADPH (third best substrate); Gluconobacter oxydans, Gluconacetobacter liquefaciens [Ameyama 1982]
- D-gluconate + NADP+ -> 2-dehydro-D-gluconate + NADPH (the large subunit is the catalytically active enzyme part, high substrate and regiospecificity); Gluconobacter frateurii, Gluconobacter frateurii IFO 3271 [Toyama 2007]
- D-gluconate + NADP+ -> 2-dehydro-D-gluconate + NADPH + H+; Pseudomonas plecoglossicida, Pseudomonas plecoglossicida JUIM01 [Wang 2019]
- D-gluconate + NADP+ -> 2-dehydro-D-gluconate + NADPH + H+ (the ability of CHA0 to acidify its environment is largely determined by its ability to produce gluconic acid from glucose); Pseudomonas fluorescens, Pseudomonas fluorescens CHA0 [De Werra 2009]
- D-gluconate + NADP+ -> 2-dehydro-D-gluconate + NADPH + H+ (wild-type exhibits gluconate-dependent respiration. Genes cj0414 and cj0415, orthologous to GADH, are co-transcribed. Campylobacter jejuni 81176 does not use gluconate compounds as sole carbon sources. GADH plays a minor role in mouse colonization); Campylobacter jejuni, Campylobacter jejuni 81-176 [Pajaniappan 2008]
- D-xylonate + NADPH -> 2-keto-D-xylonate + NADP+; Gluconobacter oxydans, Acetobacter pasteurianus, Gluconacetobacter liquefaciens [Ameyama 1982]
- glyoxal + NADPH -> ? (reduction at 33% the rate of 2-ketogluconate reduction); Acetobacter pasteurianus [Chiyonobu 1976]
- glyoxylate + NADPH -> glycolate + NADP+ (reduction at 350% the rate of 2-ketogluconate reduction); Acetobacter pasteurianus [Chiyonobu 1976]
- hydroxypyruvate + NADPH -> 2,3-dihydroxypropanoate + NADP+ (reduction at 733% the rate of 2-keto-gluconate reduction); Acetobacter pasteurianus [Chiyonobu 1976]
- L-idonate + NAD+ -> 2-oxo-L-gulonate + NADH + H+; Aspergillus niger [Kuivanen 2016]
- L-idonate + NADP+ -> 2-keto-L-idonate + NADPH; Acetobacter pasteurianus, Acetobacter ascendens [Chiyonobu 1976, Adachi 1978]
- L-idonate + NADP+ -> 2-keto-L-idonate + NADPH (best substrate); Gluconobacter oxydans, Gluconacetobacter liquefaciens [Ameyama 1982]
- L-idonate + NADP+ -> 2-keto-L-idonate + NADPH (poor substrate); Acetobacter pasteurianus, Acetobacter ascendens [Ameyama 1982]
- L-idonate + NADP+ <=> 2-oxo-L-gulonate + NADPH + H+; Aspergillus niger, Aspergillus niger ATCC 1015, Aspergillus niger CBS 113.46 [Kuivanen 2017]
- pyruvate + NADPH + H+ -> lactate + NADP+ (reduction at 7% the rate of 2-ketogluconate reduction); Acetobacter pasteurianus [Chiyonobu 1976]

Cofactors:
- no activity with NADH; Gluconobacter oxydans, Acetobacter pasteurianus, Gluconacetobacter liquefaciens, Acetobacter ascendens [Ameyama 1982]
- the larger enzyme domain is responsible for binding the cofactor and contains a conserved [GXGXXG (X17) D] motif that is characteristic of the NAD(P)H/NAD(P)+-binding region. It consists of residues 103-287, forming a seven-stranded parallel beta-sheet flanked by seven alpha-helices; Ketogulonicigenium vulgare [Han 2014]
- cytochrome c (bound by the 44 kDa subunit); Gluconobacter frateurii [Toyama 2007]
- cytochrome c (bound by the middle subunit); Gluconobacter oxydans [Saichana 2007]
- FAD; Campylobacter jejuni, Pseudomonas plecoglossicida [Pajaniappan 2008, Wang 2019]
- FAD (bound to the enzyme's large 65 kDA subunit); Gluconobacter frateurii [Toyama 2007]
- FAD (enzyme bound to the large subunit); Gluconobacter oxydans [Saichana 2007]
- NAD+; Aspergillus niger [Kuivanen 2016]
- NADH; Gluconobacter oxydans, Aspergillus niger, Ketogulonicigenium vulgare [Rauch 2010, Kuivanen 2016, Han 2014]
- NADP+; Acetobacter pasteurianus, Acetobacter ascendens, Gluconobacter oxydans, Gluconacetobacter liquefaciens, Brevibacterium ketosoreductum, Gluconobacter frateurii, Pseudomonas fluorescens, Gluconobacter japonicus [Chiyonobu 1976, Adachi 1978, Ameyama 1982, Yum 1998a, Toyama 2007, Saichana 2007, De Werra 2009, Kataoka 2015, Li 2016]
- NADP+ (strict requirement for NADP+/NADPH as cofactors); Aspergillus niger [Kuivanen 2017]
- NADPH; Acetobacter pasteurianus, Acetobacter ascendens, Gluconobacter oxydans, Gluconacetobacter liquefaciens, Brevibacterium ketosoreductum, Ketogulonicigenium vulgare, Cucumis sativus [Chiyonobu 1976, Adachi 1978, Ameyama 1982, Yum 1998a, Rauch 2010, Han 2014, Hyskova 2017]
- NADPH (strict requirement for NADP+/NADPH as cofactors); Aspergillus niger [Kuivanen 2017]

Metals and ions:
- no metal requirement; Acetobacter pasteurianus, Acetobacter ascendens, Gluconobacter oxydans, Gluconacetobacter liquefaciens [Chiyonobu 1976, Adachi 1978, Ameyama 1982]
- Fe2+; Gluconobacter oxydans [Saichana 2007]
- Fe2+ (heme group of cytochrome C bound to the middle subunit); Gluconobacter frateurii [Toyama 2007]

Activators (+):
- expression and activity of cj0414 and cj0415 are higher at 42°C than at 37°C; Campylobacter jejuni [Pajaniappan 2008]

Inhibitors (-):
- not inhibited by monoiodoacetate; Acetobacter pasteurianus [Chiyonobu 1976]
- not inhibitory: EDTA; Pseudomonas plecoglossicida [Wang 2019]
- Cd2+; Acetobacter pasteurianus [Chiyonobu 1976]
- Co2+; Acetobacter pasteurianus [Chiyonobu 1976]
- Hg2+ (complete inhibition); Acetobacter pasteurianus, Acetobacter ascendens, Gluconacetobacter liquefaciens, Gluconobacter oxydans [Chiyonobu 1976, Adachi 1978, Ameyama 1982]
- oxalate; Acetobacter pasteurianus [Chiyonobu 1976]
- oxamate (slight inhibition of reverse reaction); Acetobacter pasteurianus [Chiyonobu 1976]
- pyruvate (weak); Acetobacter pasteurianus [Chiyonobu 1976]
- sulfhydryl reagents (strong); Acetobacter ascendens, Acetobacter pasteurianus, Gluconacetobacter liquefaciens, Gluconobacter oxydans [Ameyama 1982]
- Tartronate (slight inhibition of reverse reaction); Acetobacter pasteurianus [Chiyonobu 1976]
- Zn2+; Acetobacter pasteurianus [Chiyonobu 1976]

KM:
- 0.0074 mM for NADPH; Acetobacter ascendens [Adachi 1978]
- 0.01 mM for NADPH; Brevibacterium ketosoreductum [Yum 1998a]
- 0.01 mM for NADPH (+ 5-keto-D-gluconate); Acetobacter pasteurianus [Chiyonobu 1976]
- 0.01 mM for NADPH (below 0.01 mM, pH 7.0, 25°C); Gluconobacter oxydans [Rauch 2010]
- 0.05 mM for NADPH (recombinant His6-tagged enzyme, pH and temperature not specified in the publication); Ketogulonicigenium vulgare [Han 2014]
- 0.051 mM for NADH (pH 7.0, 25°C); Gluconobacter oxydans [Rauch 2010]
- 0.062 mM for NADPH (+ 2-keto-D-galactonate); Acetobacter pasteurianus [Chiyonobu 1976]
- 0.065 mM for Hydroxypyruvate; Acetobacter pasteurianus [Chiyonobu 1976]
- 0.083 mM for NADP+ (+ D-gluconate); Acetobacter pasteurianus [Chiyonobu 1976]
- 0.11 mM for NADH (recombinant His6-tagged enzyme, pH and temperature not specified in the publication); Ketogulonicigenium vulgare [Han 2014]
- 0.11 mM for NADPH (+ 2-keto-L-gulonate); Acetobacter pasteurianus [Chiyonobu 1976]
- 0.14 mM for NADPH (+ hydroxypyruvate); Acetobacter pasteurianus [Chiyonobu 1976]
- 0.38 mM for glyoxylate; Acetobacter pasteurianus [Chiyonobu 1976]
- 0.63 mM for D-gluconate (pH 6, 25°C); Pseudomonas plecoglossicida [Wang 2019]
- 0.71 mM for NADPH (cosubstrate glyoxylate); Acetobacter pasteurianus [Chiyonobu 1976]
- 0.86 mM for 5-Keto-D-gluconate; Acetobacter pasteurianus [Chiyonobu 1976]
- 1.2 mM for NADP+; Acetobacter ascendens [Adachi 1978]
- 12.6 mM for L-Idonate (pH 8, temperature not specified in the publication); Aspergillus niger [Kuivanen 2017]
- 16 mM for 2-keto-D-galactonate; Acetobacter pasteurianus [Chiyonobu 1976]
- 2.4 mM for D-gluconate; Acetobacter pasteurianus [Chiyonobu 1976]
- 2.6 mM for 2-keto-L-gluconic acid (recombinant His6-tagged enzyme, pH and temperature not specified in the publication); Ketogulonicigenium vulgare [Han 2014]
- 25.3 mM for 2-oxo-L-gulonate (pH 7, temperature not specified in the publication); Aspergillus niger [Kuivanen 2017]
- 4.4 mM for gluconate; Acetobacter ascendens [Adachi 1978]
- 5 mM for 2,5-diketo-D-gluconate; Brevibacterium ketosoreductum [Yum 1998a]
- 5.16 mM for 2-oxo-D-gluconate (pH 7.0, 25°C); Gluconobacter oxydans [Rauch 2010]
- 5.3 mM for 2-keto-D-gluconate; Acetobacter ascendens [Adachi 1978]
- 91 mM for 2-keto-L-gulonate; Acetobacter pasteurianus [Chiyonobu 1976]

kcat:
- 1.1 s-1 for L-Idonate (pH 8, temperature not specified in the publication); Aspergillus niger [Kuivanen 2017]
- 21.4 s-1 for 2-oxo-L-gulonate (pH 7, temperature not specified in the publication); Aspergillus niger [Kuivanen 2017]
- 48.2 s-1 for 2-oxo-D-gluconate (pH 7.0, 25°C); Gluconobacter oxydans [Rauch 2010]

kcat/KM:
- 0.087 mM-1 s-1 for L-Idonate (pH 7.0, temperature not specified in the publication); Aspergillus niger [Kuivanen 2017]
- 0.087 mM-1 s-1 for L-Idonate (pH 8, temperature not specified in the publication); Aspergillus niger [Kuivanen 2017]
- 0.846 mM-1 s-1 for 2-oxo-L-gulonate (pH 7, temperature not specified in the publication); Aspergillus niger [Kuivanen 2017]
- 0.85 mM-1 s-1 for 2-dehydro-D-gluconate (pH 8.0, temperature not specified in the publication); Aspergillus niger [Kuivanen 2017]
- 9.34 mM-1 s-1 for 2-oxo-D-gluconate (pH 7.0, 25°C); Gluconobacter oxydans [Rauch 2010]

Specific activity:
- 137 µmol/min/mg (purified native enzyme); Gluconobacter frateurii [Toyama 2007]
- 187 µmol/min/mg; Acetobacter ascendens [Adachi 1978, Ameyama 1982]
- 22.2 µmol/min/mg; Brevibacterium ketosoreductum [Yum 1998a]
- 336 µmol/min/mg; Acetobacter pasteurianus [Chiyonobu 1976, Ameyama 1982]
- 61.03 µmol/min/mg; Gluconacetobacter liquefaciens [Ameyama 1982]
- 90.71 µmol/min/mg (pH 6, 35°C); Pseudomonas plecoglossicida [Wang 2019]

Function:
- the amino acid residues Arg234, Glu263 and His 279 form the active site of enzyme HDH. Residues Arg234, Ala210, Thr211, and Arg212, which are located on top of the catalytic triad, act as a size filter to jointly determine the substrate specificity; Ketogulonicigenium vulgare [Han 2014]
- malfunction (gluD deletion results in accumulation of 2-keto-L-gulonate in the liquid cultivation, while the gluE deletion results in reduced growth and cessation of the D-glucuronic acid catabolism); Aspergillus niger [Kuivanen 2017]
- metabolism (in the filamentous fungus Aspergillus niger, the enzymes that are known to be part of the D-glucuronic acid catabolism pathway are the NADPH requiring D-glucuronic acid reductase forming L-gulonate and the NADH requiring 2-keto-L-gulonate reductase that forms L-idonate. With the aid of RNA sequencing two more enzymes of the pathway are identified. The first is a NADPH requiring 2-keto-L-gulonate reductase that forms L-idonate, GluD. The second is a NAD+ requiring L-idonate 5-dehydrogenase forming 5-keto-gluconate, GluE (EC 1.1.1.366). The genes coding for these two enzymes are clustered and share the same bidirectional promoter); Aspergillus niger [Kuivanen 2017]
- physiological function (Gluconobacter oxydans NBRC3293 produces 2,5-dioxo-D-gluconate from D-glucose via D-gluconate and 2-keto-D-gluconate, with accumulation of the product in the culture medium, the efficiency of 2,5-diketo-D-gluconate production is unsatisfactory because there is a large amount of residual D-gluconate at the end of the biotransformation process. Heterologous overexpression of the kgdSLC genes in a mutant strain of Gluconobacter japonicus NBRC3271 engineered to produce 2-dehydro-D-gluconate efficiently from a mixture of D-glucose and D-gluconate, results in a mutant strain that consumes almost all of the starting materials (D-glucose and D-gluconate) to produce 2,5-dioxo-D-gluconate quantitatively as a seemingly unique metabolite); Gluconobacter japonicus [Kataoka 2015]
- physiological function (a GluD deletion mutant does not show reduced growth when cultivated on agar plate with D-glucuronate as sole carbon source. In the liquid cultivation on D-glucuronate, 2-oxo-L-gulonate accumulates in the medium after D-glucuronate is consumed); Aspergillus niger [Kuivanen 2017]
- physiological function (deletion of the gluC gene results in a phenotype of no growth on D-glucuronate); Aspergillus niger [Kuivanen 2016]
- physiological function (the enzyme catalyzes the bioconversion of 2-dehydro-L-gulonic acid to L-idonate, which plays a negative role in the manufacture of vitamin C. The primary biochemical function of HDH from Ketogulonicigenium vulgare is C=O bond oxidation-reduction, cf. EC 1.1.1.272); Ketogulonicigenium vulgare [Han 2014]

Expression:
- up-regulated (about 2fold upregulation in presence of 7.85 mM H2O2, and upregulation in presence of some lignocellulosic degradation compounds of corn stover hydrolysate); Gluconobacter oxydans [Zhou 2020]

Localisation:
- cytoplasm; Acetobacter pasteurianus, Acetobacter ascendens, Gluconobacter oxydans, Gluconacetobacter liquefaciens [Chiyonobu 1976, Adachi 1978, Ameyama 1982]
- membrane; Gluconobacter japonicus, Pseudomonas plecoglossicida, Gluconobacter oxydans [Kataoka 2015, Wang 2019, Zhou 2020]
- membrane (bound); Gluconobacter frateurii [Toyama 2007]
- membrane (membrane-bound); Gluconobacter oxydans [Li 2016]
- membrane (the enzyme is located on the periplasmic side of the cytoplasmic membrane); Gluconobacter oxydans [Saichana 2007]
- periplasm; Pseudomonas fluorescens, Campylobacter jejuni [De Werra 2009, Pajaniappan 2008]

Source tissue:
- leaf; Cucumis sativus [Hyskova 2017]
- root; Cucumis sativus [Hyskova 2017]

Variants:
- DELTAgad, and DELTAgcd/DELTAgad mutants are indistinguishable from the wild-type with respect to their growth characteristics and morphologies in liquid or solid nutrient-rich media. In the DELTAgcd mutant, which does not produce gluconic acid, the enhanced production of antifungal compounds is associated with improved biocontrol activity against take-all disease of wheat, caused by Gaeumannomyces graminis var. tritici; Pseudomonas fluorescens [De Werra 2009]
- a mutant strain of Gluconobacter japonicus NBRC3271 is engineered to produce 2-dehydro-D-gluconate efficiently from a mixture of D-glucose and D-gluconate; Gluconobacter japonicus [Kataoka 2015]
- cj0414 and cj0415 mutants lack GADH activity at either temperature. Cj0415 mutant does not exhibit gluconate-dependent respiration. Cj0415 mutant is defective in chicken colonization, but exhibits only a minor colonization defect in mice; Campylobacter jejuni [Pajaniappan 2008]
- development of an efficient bacterial strain of Gluconobacter oxydans_tufB_ga2dh for the production of 2-dehydro-D-gluconate by overexpressing the ga2dh gene in Gluconobacter oxydans. Supply of sufficient oxygen enhances the positive effect of gene overexpression on 2-dehydro-D-gluconate production. Gluconobacter oxydans_tufB_ga2dh is a competitive species for use in 2-dehydro-D-gluconate production. Transgenic strains, evaluation and optimization, detailed overview; Gluconobacter oxydans [Li 2016]
- identification of a gene cluster encoding NADPH-dependent, L-idonate forming, 2-keto-L-gulonate reductase and NAD+-dependent L-idonate 5-dehydrogenase which forms 5-keto-D-gluconate. These genes are involved in the fungal D-glcUA catabolism and the reaction catalyzed by the latter enzyme is a direct continuation for the previously identified reaction by the action of GluC. Generation of a gene gluD deletion mutant strain, phenotype, overview. Deletion of gluD does not result in reduced or no growth on D-glcUA as sole carbon source, but it results in a phenotype of accumulating 2-keto-L-gulonate when cultivating on D-glcUA; Aspergillus niger [Kuivanen 2017]

Subunits:
- enzyme consists of a gamma subunit, a flavoprotein subunit, and a cytochrome c subunit with molecular masses of about 27, 65, and 47 kDa, respectively; Pseudomonas plecoglossicida [Wang 2019]
- the enzyme shows a structure consisting of two-compact domains separated by a deep active cleft. This typical topology is conserved in other 2-HDH. The smaller domain is the substrate binding domain or catalytic domain, which is formed from N-terminal residues 2-102 and C-terminal residues 288-317. It is folded into a five-stranded parallel beta-sheet flanked by five alpha-helices, forming a modified Rossmann topology. The larger domain is responsible for binding the cofactor and contains a conserved [GXGXXG (X17) D] motif that is characteristic of the NAD(P)H/NAD(P)+-binding region. It consists of residues 103-287, forming a seven-stranded parallel beta-sheet flanked by seven alpha-helices. A two-stranded hinge connects the two domains showing flexibility during catalysis; Ketogulonicigenium vulgare [Han 2014]
- dimer (2 * 35000, SDS-PAGE); Brevibacterium ketosoreductum [Yum 1998a]
- dimer (2 * 36000, SDS-PAGE); Escherichia coli [Yum 1998b]
- hexamer (6 * 33200, SDS-PAGE); Gluconobacter oxydans [Rauch 2010]
- octamer (8 * 15000, SDS-PAGE); Acetobacter pasteurianus [Chiyonobu 1976]
- trimer; Acetobacter ascendens [Ameyama 1982]
- trimer (1 * 23000 + 1 * 44000 + 1 * 65000, SDS-PAGE); Gluconobacter frateurii [Toyama 2007]
- trimer (2 * 43000 + 1 * 34000, SDS-PAGE); Gluconacetobacter liquefaciens [Ameyama 1982]
- trimer (3 * 40000, SDS-PAGE); Acetobacter ascendens [Adachi 1978]

Molecular weight:
- 120000 Da (gel filtration); Acetobacter pasteurianus, Acetobacter ascendens, Gluconacetobacter liquefaciens [Chiyonobu 1976, Adachi 1978, Ameyama 1982]
- 15000 Da (8 * 15000, SDS-PAGE); Acetobacter pasteurianus [Chiyonobu 1976]
- 200000 Da (PAGE); Gluconobacter oxydans [Rauch 2010]
- 23000 Da (1 * 23000 + 1 * 44000 + 1 * 65000, SDS-PAGE); Gluconobacter frateurii [Toyama 2007]
- 26900 Da (sequence analysis, cj0414); Campylobacter jejuni [Pajaniappan 2008]
- 33200 Da (6 * 33200, SDS-PAGE); Gluconobacter oxydans [Rauch 2010]
- 34000 Da (2 * 43000 + 1 * 34000, SDS-PAGE); Gluconacetobacter liquefaciens [Ameyama 1982]
- 35000 Da (2 * 35000, SDS-PAGE); Brevibacterium ketosoreductum [Yum 1998a]
- 36000 Da (2 * 36000, SDS-PAGE); Escherichia coli [Yum 1998b]
- 40000 Da (3 * 40000, SDS-PAGE); Acetobacter ascendens [Adachi 1978]
- 43000 Da (2 * 43000 + 1 * 34000, SDS-PAGE); Gluconacetobacter liquefaciens [Ameyama 1982]
- 44000 Da (1 * 23000 + 1 * 44000 + 1 * 65000, SDS-PAGE); Gluconobacter frateurii [Toyama 2007]
- 63700 Da (sequence analysis, cj0415); Campylobacter jejuni [Pajaniappan 2008]
- 65000 Da (1 * 23000 + 1 * 44000 + 1 * 65000, SDS-PAGE); Gluconobacter frateurii [Toyama 2007]
- 72000 Da (gel filtration); Brevibacterium ketosoreductum [Yum 1998a]
- 74000 Da (gel filtration); Escherichia coli [Yum 1998b]

pH optimum:
- 10.5; Acetobacter ascendens [Adachi 1978, Ameyama 1982]
- 10.5 (oxidation of gluconate); Gluconacetobacter liquefaciens [Ameyama 1982]
- 11 (oxidation of gluconate); Acetobacter ascendens [Ameyama 1982]
- 12; Acetobacter pasteurianus [Chiyonobu 1976]
- 12 (oxidation of gluconate); Acetobacter pasteurianus [Ameyama 1982]
- 5 (assay at); Gluconobacter frateurii [Toyama 2007]
- 6; Brevibacterium ketosoreductum, Pseudomonas plecoglossicida [Yum 1998a, Wang 2019]
- 6 (assay at); Gluconobacter oxydans [Saichana 2007]
- 6 (reduction of 2-ketogluconate); Acetobacter ascendens, Gluconobacter oxydans, Acetobacter pasteurianus, Gluconacetobacter liquefaciens [Adachi 1978, Ameyama 1982]
- 7 (assay at, L-idonate oxidation); Aspergillus niger [Kuivanen 2017]
- 7 (reduction of 2-ketogluconate); Acetobacter pasteurianus [Chiyonobu 1976]
- 7.8 (assay at); Cucumis sativus [Hyskova 2017]

References:
[Pitt 1985] Pitt, D.; Mosley, M.J. Enzymes of gluconate metabolism and glycolysis in Penicillium notatum (1985), Antonie van Leeuwenhoek, 51, 353-364.
[Chiyonobu 1976] Chiyonobu, T.; Shinagawa, E.; Adachi, O.; Ameyama, M. Purification, crystallization and properties of 2-ketogluconate reductase from Acetobacter rancens (1976), Agric. Biol. Chem., 40, 175-184.
[Adachi 1978] Adachi, O.; Chiyonobu, T.; Shinagawa, E.; Matsushita, K.; Ameyama, M. Crystalline 2-ketogluconate reductase from Acetobacter ascendens, the second instance of crystalline enzyme in genus Acetobacter (1978), Agric. Biol. Chem., 42, 2057-2062.
[Ameyama 1982] Ameyama, M.; Adachi, O. 2-keto-D-Gluconate reductase from acetic acid bacteria (1982), Methods Enzymol., 89, 203-210.
[Shinagawa 1978] Shinagawa, E.; Chiyonobu, T.; Matsushita, K.; Adachi, O.; Ameyama, M. Distribution of gluconate dehydrogenase and ketogluconate reductases in aerobic bacteria (1978), Agric. Biol. Chem., 42, 1055-1057.
[Yum 1998a] Yum, D-Y.; Bae, S-S.; Pan, J-G. Purification and characterization of the 2-ketoaldonate reductase from Brevibacterium ketosoreductum ATCC21914 (1998), Biosci. Biotechnol. Biochem., 62, 154-156.
[Yum 1998b] Yum, D-Y.; Lee, B-Y.; Hahm, D-H.; Pan, J-G. The yiaE gene, located at 80.1 minutes on the Escherichia coli chromosome, encodes a 2-ketoaldonate reductase (1998), J. Bacteriol., 180, 5984-5988.
[Toyama 2007] Toyama, H.; Furuya, N.; Saichana, I.; Ano, Y.; Adachi, O.; Matsushita, K. Membrane-bound, 2-keto-D-gluconate-yielding D-gluconate dehydrogenase from Gluconobacter dioxyacetonicus IFO 3271: molecular properties and gene disruption (2007), Appl. Environ. Microbiol., 73, 6551-6556.
[Saichana 2007] Saichana, I.; Ano, Y.; Adachi, O.; Matsushita, K.; Toyama, H. Preparation of enzymes required for enzymatic quantification of 5-keto-D-gluconate and 2-keto-D-gluconate (2007), Biosci. Biotechnol. Biochem., 71, 2478-2486.
[De Werra 2009] De Werra, P.; Pechy-Tarr, M.; Keel, C.; Maurhofer, M. Role of gluconic acid production in the regulation of biocontrol traits of Pseudomonas fluorescens CHA0 (2009), Appl. Environ. Microbiol., 75, 4162-4174.
[Pajaniappan 2008] Pajaniappan, M.; Hall, J.E.; Cawthraw, S.A.; Newell, D.G.; Gaynor, E.C.; Fields, J.A.; Rathbun, K.M.; Agee, W.A.; Burns, C.M.; Hall, S.J.; Kelly, D.J.; Thompson, S.A. A temperature-regulated Campylobacter jejuni gluconate dehydrogenase is involved in respiration-dependent energy conservation and chicken colonization (2008), Mol. Microbiol., 68, 474-491.
[Rauch 2010] Rauch, B.; Pahlke, J.; Schweiger, P.; Deppenmeier, U. Characterization of enzymes involved in the central metabolism of Gluconobacter oxydans (2010), Appl. Microbiol. Biotechnol., 88, 711-718.
[Kataoka 2015] Kataoka, N.; Matsutani, M.; Yakushi, T.; Matsushita, K. Efficient production of 2,5-diketo-D-gluconate via heterologous expression of 2-ketogluconate dehydrogenase in Gluconobacter japonicus (2015), Appl. Environ. Microbiol., 81, 3552-3560.
[Li 2016] Li, K.; Mao, X.; Liu, L.; Lin, J.; Sun, M.; Wei, D.; Yang, S. Overexpression of membrane-bound gluconate-2-dehydrogenase to enhance the production of 2-keto-D-gluconic acid by Gluconobacter oxydans (2016), Microb. Cell Fact., 15, 121.
[Kuivanen 2016] Kuivanen, J.; Sugai-Guerios, M.H.; Arvas, M.; Richard, P. A novel pathway for fungal D-glucuronate catabolism contains an L-idonate forming 2-keto-L-gulonate reductase (2016), Sci. Rep., 6, 26329.
[Han 2014] Han, X.; Xiong, X.; Hu, X.; Li, M.; Zhang, W.; Liu, X. Crystallization and structural analysis of 2-hydroxyacid dehydrogenase from Ketogulonicigenium vulgare (2014), Biotechnol. Lett., 36, 295-300 .
[Wang 2019] Wang, D.M.; Sun, L.; Sun, W.J.; Cui, F.J.; Gong, J.S.; Zhang, X.M.; Shi, J.S.; Xu, Z.H. A membrane-bound gluconate dehydrogenase from 2-keto-D-gluconic acid industrial producing strain Pseudomonas plecoglossicida JUIM01 Purification, characterization, and gene identification (2019), Appl. Biochem. Biotechnol., 188, 897-913 .
[Kuivanen 2017] Kuivanen, J.; Arvas, M.; Richard, P. Clustered genes encoding 2-keto-L-gulonate reductase and L-idonate 5-dehydrogenase in the novel fungal D-glucuronic acid pathway (2017), Front. Microbiol., 8, 225 .
[Hyskova 2017] Hyskova, V.; Pliskova, V.; Cerveny, V.; Ryslava, H. NADP-dependent enzymes are involved in response to salt and hypoosmotic stress in cucumber plants (2017), Gen. Physiol. Biophys., 36, 247-258 .
[Zhou 2020] Zhou, X.; Shen, Y.; Xu, Y.; Balan, V. Directing cell catalysis of glucose to 2-keto-D-gluconic acid using Gluconobacter oxydans NL71 (2020), Process Biochem., 94, 365-369 .